Level of organisation: Molecular
Cell type: eukaryotic cell
Component: process beta2-adrenergic receptor activity (GO:0004941), object beta-2 adrenergic receptor (PR:000001193), action increased
Upstream events: Activation, beta-2 adrenergic receptor
Downstream events: relaxation, smooth muscle

Name: Increased activity, beta-2 adrenergic receptor
Key event 1039, AOP-Wiki

Part of:
- Beta-2 adrenergic agonist activity leading to mesovarian leiomyomas in the rat and mouse (AOP 164, as key event)
- β2-Receptor agonist leading to Cardiomyopathy (AOP 557, as molecular initiating event)